A KEGG ortholog group

Functional classification:
KEGG Orthology (KO) > Brite Hierarchies > Protein families: genetic information processing > Ubiquitin system
Ubiquitin system > Ubiquitin ligases (E3) > Single Ring-finger type E3 > TRIM/RBCC proteins

The ortholog described above: tripartite motif-containing protein 40
KEGG ortholog K12016
Symbol: TRIM40

Genes in model organisms:
Homo sapiens (human): TRIM40
Mus musculus (house mouse): Trim40
Rattus norvegicus (rat): Trim40

References:
Noguchi K et al. TRIM40 promotes neddylation of IKKgamma and is downregulated in gastrointestinal cancers. Carcinogenesis 32:995-1004 (2011) doi:10.1093/carcin/bgr068
